L-histidine biosynthesis in Methylococcus capsulatus (strain ATCC 33009 / NCIMB 11132 / Bath)

Class: Amino-acid biosynthesis

Sub-pathway: L-histidine from 5-phospho-alpha-D-ribose 1-diphosphate
Step 1 of 9: ATP phosphoribosyltransferase, gene hisG (MCA1964), UniProt Q606Q1, EC 2.4.2.17
  1-(5-phospho-beta-D-ribosyl)-ATP + diphosphate = 5-phospho-alpha-D-ribose 1-diphosphate + ATP [RHEA:18473]
  Location: Cytoplasm
  Evidence for the pathway: by sequence model
Step 1 of 9: ATP phosphoribosyltransferase regulatory subunit, gene hisZ (MCA1979), UniProt Q606N7
  Location: Cytoplasm
  Function: Required for the first step of histidine biosynthesis. May allow the feedback regulation of ATP phosphoribosyltransferase activity by histidine.
  Evidence for the pathway: by sequence model
Step 2 of 9: Phosphoribosyl-ATP pyrophosphatase, gene hisE (MCA2800), UniProt Q603K5, EC 3.6.1.31
  1-(5-phospho-beta-D-ribosyl)-ATP + H2O = 1-(5-phospho-beta-D-ribosyl)-5'-AMP + diphosphate + H(+) [RHEA:22828]
  Location: Cytoplasm
  Evidence for the pathway: by sequence model
Step 3 of 9: Phosphoribosyl-AMP cyclohydrolase, gene hisI (MCA2801), UniProt Q603K4, EC 3.5.4.19
  1-(5-phospho-beta-D-ribosyl)-5'-AMP + H2O = 1-(5-phospho-beta-D-ribosyl)-5-[(5-phospho-beta-D-ribosylamino)methylideneamino]imidazole-4-carboxamide [RHEA:20049]
  Cofactors: Mg(2+), Zn(2+)
  Location: Cytoplasm
  Function: Catalyzes the hydrolysis of the adenine ring of phosphoribosyl-AMP.
  Evidence for the pathway: by sequence model
Step 4 of 9: 1-(5-phosphoribosyl)-5-[(5-phosphoribosylamino)methylideneamino] imidazole-4-carboxamide isomerase, gene hisA (MCA2803), UniProt Q603K2, EC 5.3.1.16
  1-(5-phospho-beta-D-ribosyl)-5-[(5-phospho-beta-D-ribosylamino)methylideneamino]imidazole-4-carboxamide = 5-[(5-phospho-1-deoxy-D-ribulos-1-ylimino)methylamino]-1-(5-phospho-beta-D-ribosyl)imidazole-4-carboxamide [RHEA:15469]
  Location: Cytoplasm
  Evidence for the pathway: by sequence model
Step 5 of 9: Imidazole glycerol phosphate synthase subunit HisF, gene hisF (MCA2802), UniProt Q603K3, EC 4.3.2.10
  5-[(5-phospho-1-deoxy-D-ribulos-1-ylimino)methylamino]-1-(5-phospho-beta-D-ribosyl)imidazole-4-carboxamide + L-glutamine = D-erythro-1-(imidazol-4-yl)glycerol 3-phosphate + 5-amino-1-(5-phospho-beta-D-ribosyl)imidazole-4-carboxamide + L-glutamate + H(+) [RHEA:24793]
  Location: Cytoplasm
  Function: IGPS catalyzes the conversion of PRFAR and glutamine to IGP, AICAR and glutamate. The HisF subunit catalyzes the cyclization activity that produces IGP and AICAR from PRFAR using the ammonia provided by the HisH subunit.
  Evidence for the pathway: by sequence model
Step 5 of 9: Imidazole glycerol phosphate synthase subunit HisH, gene hisH (MCA2804), UniProt Q603K1, EC 4.3.2.10, 3.5.1.2
  5-[(5-phospho-1-deoxy-D-ribulos-1-ylimino)methylamino]-1-(5-phospho-beta-D-ribosyl)imidazole-4-carboxamide + L-glutamine = D-erythro-1-(imidazol-4-yl)glycerol 3-phosphate + 5-amino-1-(5-phospho-beta-D-ribosyl)imidazole-4-carboxamide + L-glutamate + H(+) [RHEA:24793]
  L-glutamine + H2O = L-glutamate + NH4(+) [RHEA:15889]
  Location: Cytoplasm
  Function: IGPS catalyzes the conversion of PRFAR and glutamine to IGP, AICAR and glutamate. The HisH subunit catalyzes the hydrolysis of glutamine to glutamate and ammonia as part of the synthesis of IGP and AICAR. The resulting ammonia molecule is channeled to the active site of HisF.
  Evidence for the pathway: by sequence model
Step 6 of 9: Imidazoleglycerol-phosphate dehydratase, gene hisB (MCA2805), UniProt Q603K0, EC 4.2.1.19
  D-erythro-1-(imidazol-4-yl)glycerol 3-phosphate = 3-(imidazol-4-yl)-2-oxopropyl phosphate + H2O [RHEA:11040]
  Location: Cytoplasm
  Evidence for the pathway: by sequence model
Step 7 of 9: Histidinol-phosphate aminotransferase 1, gene hisC1 (MCA1113), UniProt Q609W4, EC 2.6.1.9
  L-histidinol phosphate + 2-oxoglutarate = 3-(imidazol-4-yl)-2-oxopropyl phosphate + L-glutamate [RHEA:23744]
  Cofactors: pyridoxal 5'-phosphate
  Evidence for the pathway: by sequence model
Step 7 of 9: Histidinol-phosphate aminotransferase 2, gene hisC2 (MCA1417), UniProt Q608S3, EC 2.6.1.9
  L-histidinol phosphate + 2-oxoglutarate = 3-(imidazol-4-yl)-2-oxopropyl phosphate + L-glutamate [RHEA:23744]
  Cofactors: pyridoxal 5'-phosphate
  Evidence for the pathway: by sequence model
Step 9 of 9: Histidinol dehydrogenase, gene hisD (MCA1963), UniProt Q606Q2, EC 1.1.1.23
  L-histidinol + 2 NAD(+) + H2O = L-histidine + 2 NADH + 3 H(+) [RHEA:20641]
  Cofactors: Zn(2+)
  Evidence for the pathway: by sequence model
